Organism: Saccharomyces cerevisiae S288C
Source: Gene Ontology annotations (SGD)

Activated targets (4):
- HSP12 (S000001880), lipid-binding protein HSP12: target of positive regulation of transcription by transcription factor localization, mutant phenotype, PMID 23275436
- CTT1 (S000003320), catalase T: target of positive regulation of transcription by transcription factor localization, mutant phenotype, PMID 23275436
- PGM2 (S000004711), phosphoglucomutase PGM2: target of positive regulation of transcription by transcription factor localization, mutant phenotype, PMID 23275436
- MSN2 (S000004640), stress-responsive transcriptional activator MSN2: target of positive regulation of transcription by transcription factor localization, mutant phenotype, during or as part of cellular hyperosmotic salinity response, PMID 23275436

Regulon: CDC55 regulon
Regulator gene: S000003158, protein phosphatase 2A regulatory subunit CDC55
